Kinetic measurements of one enzymatic reaction
Bos taurus: lanosterol synthase (EC 5.4.99.7), LSS (P84466). Source: Purification, tandem mass characterization, and inhibition studies of oxidosqualene-lanosterol cyclase enzyme from bovine liver (PMID 14678783).
  forward direction; tissue liver; rate law Michaelis-Menten; pH 7.4, 37 °C; concentration((S)-2,3-Epoxysqualene) 2e-06 to 0.0005 M, Km((S)-2,3-Epoxysqualene) 1.1e-05 M, kcat/Km((S)-2,3-Epoxysqualene) 24.17 M^-1 s^-1, concentration(unknown compound) 0.125 mg/ml
  forward direction; tissue liver; inhibited by Ro48-8071; IC50(Ro48-8071) 1.1e-08 M, concentration(Enzyme) 0.125 mg/ml, concentration((S)-2,3-Epoxysqualene) 5e-05 M
  forward direction; tissue liver; inhibited by N-(4-Methylenebenzophenonyl)pyridinium bromide; IC50(N-(4-Methylenebenzophenonyl)pyridinium bromide) 7.9e-07 M, concentration(Enzyme) 0.125 mg/ml, concentration((S)-2,3-Epoxysqualene) 5e-05 M
  forward direction; tissue liver; inhibited by N,N-Dimethyl-N-(4-methylenebenzophenonyl)amine; concentration((S)-2,3-Epoxysqualene) 5e-05 M, concentration(Enzyme) 0.125 mg/ml, IC50(N,N-Dimethyl-N-(4-methylenebenzophenonyl)amine) 5e-06 M
  forward direction; tissue liver; inhibited by N-(3-Methylenebenzophenonyl)pyridinium bromide; IC50(N-(3-Methylenebenzophenonyl)pyridinium bromide) 1.6e-05 M, concentration((S)-2,3-Epoxysqualene) 5e-05 M, concentration(Enzyme) 0.125 mg/ml
  forward direction; tissue liver; inhibited by N-(2-Methylenebenzophenonyl)pyridinium bromide; IC50(N-(2-Methylenebenzophenonyl)pyridinium bromide) 5.9e-05 M, concentration((S)-2,3-Epoxysqualene) 5e-05 M, concentration(Enzyme) 0.125 mg/ml
Mus musculus: lanosterol synthase (EC 5.4.99.7), Lss (Q8BLN5). Source: Inhibition of cholesterol biosynthesis in 3T3 fibroblasts by 2-aza-2,3-dihydrosqualene, a rationally designed 2,3-oxidosqualene cyclase inhibitor (PMID 3790151).
  forward direction; tissue NIH3T3 cell; inhibited by 2-Aza-2,3-dihydrosqualene; concentration(2-Aza-2,3-dihydrosqualene) 0 to 5e-06 M, IC50(2-Aza-2,3-dihydrosqualene) 3e-07 M
  forward direction; tissue NIH3T3 cell; inhibited by 2-Aza-2,3-dihydrosqualene N-oxide; IC50(2-Aza-2,3-dihydrosqualene N-oxide) 3e-07 M, concentration(2-Aza-2,3-dihydrosqualene N-oxide) 0 to 5e-06 M
Rattus norvegicus: lanosterol synthase (EC 5.4.99.7), Lss (P48450). Source: Drug design based on biosynthetic studies: synthesis, biological activity, and kinetics of new inhibitors of 2,3-oxidosqualene cyclase and squalene epoxidase (PMID 2678608).
  forward direction; tissue liver; inhibited by N,N-Dimethylazasqualene; rate law Noncompetitive inhibition; pH 7.4, 37 °C; Ki(N,N-Dimethylazasqualene) 9.8e-06 M, concentration((S)-2,3-Epoxysqualene) 5e-05 M, IC50(N,N-Dimethylazasqualene) 7.5e-06 M
  forward direction; tissue liver; inhibited by N,N-Diethylazasqualene; IC50(N,N-Diethylazasqualene) 3.2e-06 M, concentration(Squalene 2,3-epoxide) 5e-05 M
  forward direction; tissue liver; inhibited by N,N-Dimethylazasqualene N-oxide; concentration(Squalene 2,3-epoxide) 5e-05 M, IC50(N,N-Dimethylazasqualene N-oxide) 3.7e-06 M
  forward direction; tissue liver; inhibited by N,N-Diethylazasqualene N-oxide; rate law Noncompetitive inhibition; pH 7.4, 37 °C; IC50(N,N-Diethylazasqualene N-oxide) 1.5e-06 M, Ki(N,N-Diethylazasqualene N-oxide) 1.8e-06 M, concentration((S)-2,3-Epoxysqualene) 5e-05 M
  forward direction; tissue liver; inhibited by N,N,N-Trimethylazasqualene; concentration(Squalene 2,3-epoxide) 5e-05 M, IC50(N,N,N-Trimethylazasqualene) 5.1e-06 M
  forward direction; tissue liver; inhibited by N,N-Dimethylazasqualane; concentration(Squalene 2,3-epoxide) 5e-05 M, IC50(N,N-Dimethylazasqualane) 2.1e-05 M
  forward direction; tissue liver; inhibited by N,N-Diethylazasqualane; IC50(N,N-Diethylazasqualane) 1.8e-05 M, concentration(Squalene 2,3-epoxide) 5e-05 M
  forward direction; tissue liver; inhibited by N,N-Dimethylazasqualane N-oxide; concentration(Squalene 2,3-epoxide) 5e-05 M, IC50(N,N-Dimethylazasqualane N-oxide) 8e-06 M
  forward direction; tissue liver; inhibited by N,N-Diethylazasqualane N-oxide; IC50(N,N-Diethylazasqualane N-oxide) 3.5e-06 M, concentration(Squalene 2,3-epoxide) 5e-05 M
  forward direction; tissue liver; inhibited by bis-N,N-Diethylazasqualene; concentration(Squalene 2,3-epoxide) 5e-05 M, IC50(Bis-N,N-diethylazasqualene) 3e-06 M
  forward direction; tissue liver; inhibited by N,N-Diethylazasqualene N-bis-oxide; concentration(Squalene 2,3-epoxide) 5e-05 M, IC50(N,N-Diethylazasqualene N-bis-oxide) 1.5e-06 M
  forward direction; tissue liver; inhibited by N,N,N-Bis-diethylmethylsqualene; concentration(Squalene 2,3-epoxide) 5e-05 M, IC50(N,N,N-Bis-diethylmethylsqualene) 6.5e-06 M
  forward direction; tissue liver; inhibited by Bis-N,N-diethylazasqualane; IC50(Bis-N,N-diethylazasqualane) 1.8e-05 M, concentration(Squalene 2,3-epoxide) 5e-05 M
  forward direction; tissue liver; inhibited by N,N-Diethylazasqualane N-bis-oxide; IC50(N,N-Diethylazasqualane N-bis-oxide) 3.1e-06 M, concentration(Squalene 2,3-epoxide) 5e-05 M
  forward direction; tissue liver; inhibited by N,N,N-Bis-diethylmethylsqualane; IC50(N,N,N-Bis-diethylmethylsqualane) 1.7e-05 M, concentration(Squalene 2,3-epoxide) 5e-05 M
  forward direction; tissue liver; inhibited by N-methyloxaziridine; rate law Noncompetitive inhibition; pH 7.4, 37 °C; concentration((S)-2,3-Epoxysqualene) 5e-05 M, IC50(N-methyloxaziridine) 1.5e-06 M, Ki(N-methyloxaziridine) 1.5e-06 M
  forward direction; tissue liver; inhibited by Squalene N-methylimine; IC50(Squalene N-methylimine) 0.0002 M, concentration(Squalene 2,3-epoxide) 5e-05 M
  forward direction; tissue liver; inhibited by Squalene aminalic hydroperoxide; IC50(Squalene aminalic hydroperoxide) 0.0002 M, concentration(Squalene 2,3-epoxide) 5e-05 M
  forward direction; tissue liver; inhibited by Squalene N-methylamide; concentration(Squalene 2,3-epoxide) 5e-05 M, IC50(Squalene N-methylamide) 0.0002 M
Saccharomyces cerevisiae: lanosterol synthase (EC 5.4.99.7). Source: Drug design based on biosynthetic studies: synthesis, biological activity, and kinetics of new inhibitors of 2,3-oxidosqualene cyclase and squalene epoxidase (PMID 2678608).
  forward direction; inhibited by N,N-Dimethylazasqualene
  forward direction; inhibited by N,N-Dimethylazasqualene N-oxide
  forward direction; inhibited by N,N-Dimethylazasqualane
  forward direction; inhibited by N,N-Diethylazasqualane
  forward direction; inhibited by N,N,N-Bis-diethylmethylsqualene
  forward direction; inhibited by Bis-N,N-diethylazasqualane
  forward direction; inhibited by N-methyloxaziridine
  forward direction; inhibited by Squalene N-methylimine
  forward direction; inhibited by Squalene aminalic hydroperoxide
  forward direction; inhibited by Squalenoid vinyl ether
Saccharomyces cerevisiae: lanosterol synthase (EC 5.4.99.7), ERG7 (P38604). Source: Inhibition of sterol biosynthesis in Saccharomyces cerevisiae by N,N-diethylazasqualene and derivatives (PMID 3278744).
  forward direction; inhibited by N,N-Diethylazasqualene; rate law Noncompetitive inhibition; pH 7.3, 30 °C; concentration(unknown compound) 5 mg/ml, concentration((S)-2,3-Epoxysqualene) 5e-05 M, concentration(N,N-Diethylazasqualene) 0 to 0.00012 M, Ki(N,N-Diethylazasqualene) 1.1e-05 M, IC50(N,N-Diethylazasqualene) 1.25e-05 M
  forward direction; pH 7.3, 30 °C; Km((S)-2,3-Epoxysqualene) 3.4e-05 ± 8e-06 M, concentration(unknown compound) 5 mg/ml, concentration((S)-2,3-Epoxysqualene) 4e-05 M
  forward direction; inhibited by N,N-Diethylazasqualene N-oxide; rate law Competitive inhibition; pH 7.3, 30 °C; concentration((S)-2,3-Epoxysqualene) 5e-05 M, IC50(N,N-Diethylazasqualene N-oxide) 1.4e-05 M, concentration(N,N-Diethylazasqualene N-oxide) 0 to 0.00012 M, Ki(N,N-Diethylazasqualene N-oxide) 1e-05 M, concentration(unknown compound) 5 mg/ml
  forward direction; inhibited by bis-N,N-Diethylazasqualene
  forward direction; inhibited by bis-N,N-Diethylazasqualene N-oxide
  forward direction; inhibited by N,N-Diethyldodecylamine; rate law Noncompetitive inhibition; pH 7.3, 30 °C; concentration(unknown compound) 5 mg/ml, IC50(N,N-Diethyldodecylamine) 4e-05 M, concentration((S)-2,3-Epoxysqualene) 5e-05 M, concentration(N,N-Diethyldodecylamine) 0 to 0.00012 M, Ki(N,N-Diethyldodecylamine) 4.3e-05 M
  forward direction; inhibited by N,N-Diethyldodecylamine oxide; rate law Noncompetitive inhibition; pH 7.3, 30 °C; Ki(N,N-Diethyldodecylamine oxide) 3.5e-05 M, IC50(N,N-Diethyldodecylamine oxide) 3.8e-05 M, concentration(unknown compound) 5 mg/ml, concentration((S)-2,3-Epoxysqualene) 5e-05 M, concentration(N,N-Diethyldodecylamine oxide) 0 to 0.00012 M

Reaction: (S)-2,3-Epoxysqualene <-> Lanosterol (SABIO-RK)